Organism: Homo sapiens

Regulation collected from pathway and interaction resources:
1. AURKA (Aurora kinase A) activates [this gene product] [PhosphoSite, SIGNOR, iPTMnet; PMID 32550913]
2. AR (Androgen receptor) regulates transcription of [this gene product] [HTRIdb; PMID 20610535]
3. E2F4 (Transcription factor E2F4) regulates transcription of [this gene product] [HTRIdb; PMID 17531812]
4. GLI2 (Transcription activator GLI2) induces transcription of [this gene product] [ExTRI, NTNU.Curated; PMID 22281533]
5. Phosphorylation at Ser327 by AURKA [PhosphoSite, SIGNOR; PMID 32550913]

Intercellular roles and location: intracellular

Target: SOX8
Identifier: P57073
Protein name: Transcription factor SOX-8